Sphingomyelin (d20:0)

SwissLipids class SLM:000399792.
Abbreviation: SM(d20:0)
Synonyms: N-acyleicosasphinganine-1-phosphocholine
Parent class: Sphingomyelin
Formula: C26H54N2O6PR
SMILES: CCCCCCCCCCCCCCCCC[C@@H](O)[C@H](COP([O-])(=O)OCC[N+](C)(C)C)NC([*])=O
ChEBI: CHEBI:82900
Lipid structures in the class: 85